Activation, estrogen receptor alpha leads to Increased, differentiation to ovaries
Key event relationship 3773, AOP-Wiki
Upstream event: Activation, estrogen receptor alpha
Downstream event: Increased, differentiation to ovaries

Taxa (evidence): Animals (moderate), fish (high)
Life stages: Development (moderate)
Sex: Female (high), Mixed (moderate)

Part of:
- Activation, estrogen receptor alpha leads to increased, phenotypic female-biased sex ratio via increased, differentiation to ovaries (AOP 641)

Description:
Factors determining whether individuals develop into males or females vary by taxa in sexually reproducing organisms, per influence of genetic sex determination (GSD; e.g. chromosome composition) and environmental sex determination (ESD; e.g. temperature, chemicals/hormones); for review of vertebrates see (Nagahama et al., 2021) for review of invertebrates see (Picard et al., 2021)). In vertebrates gene regulatory pathways triggering development of ovaries in mammals and birds are largely driven by genetic sex determination (Nagahama et al., 2021). In contrast, in many amphibians, fish and reptiles sex determination is directed by environmental factors, including temperature (Nagahama et al., 2021). Species with environmental sex determination can be more vulnerable to including chemical exposure or other factors leading to increased susceptibility to increased differentiation to ovaries.
Estrogen receptor alpha (ERa) is a nuclear transcription factor involved in regulation of many physiological processes in vertebrates. Binding by estrogen induces the transcription of target genes. ERa is key for signalling in the hypothalamus- pituitary-gonadal (HPG) axis involved in reproductive development. Increased estrogen is a key trigger leading to ovary development (Guiguen et al., 2010; Li et al. 2019).
Although the relative importance of genetic and environmental factors for determining the sex of an individual differ among classes of vertebrates, there are some evolutionarily conserved consistencies in development (Ditewig and Yaho, 2005; Nichol et al., 2022). The gonadal primordium (genital ridge) develops on the surface of the mesonephros (intermediate mesoderm), which has the capability to develop either into ovaries or testes. Upon receiving cues to undergo female development (including hormone signalling cued by estrogen receptor alpha activation), cells from the gonadal primordium differentiate into granulosa cells. Subsequent differentiation results in increased specialization of cells in the developing ovary, including germ cells (follicles that develop into oocytes) and somatic cells (granulosa and thecal cells that produce hormones among other duties, stromal cells that provide connective tissue, epithelium surface cells).

Evidence collection:
This Key Event Relationship was part of an Environmental Protection Agency effort to develop AOPs that establish scientifically supported causal linkages between alternative endpoints measured using new approach methodologies (NAMs) and guideline apical endpoints measured in Tier 1 and Tier 2 test guidelines (U.S. EPA, 2025) employed by the Endocrine Disruptor Screening Program (EDSP). A series of key events that represent significant, measurable, milestones connecting molecular initiation to apical endpoints indicative of adversity were identified based on scientific review articles and empirical studies. Additionally, scientific evidence supporting the causal relationships between each pair of key events was assembled and evaluated. The present effort focused primarily on empirical studies with fish.
Empirical studies are focused on increased activation of estrogen receptor alpha and resulting increased differentiation to ovaries, in support of development of AOP 641.
Authors of KER 3773 did a further evaluation of published peer-reviewed literature to provide additional evidence in support of the key event relationship. The literature used to support this KER began with the test guidelines and followed to primary, secondary, and/or tertiary works concerning the relevant underlying biology. In addition, search engines were used to target journal articles with terms ‘estrogen receptor alpha’, ‘estrogen’, and ‘differentiation to ovaries ’ in order to locate representative empirical studies that support the key event relationship.
Following initial human effort in AOP development, artificial Intelligence (AI)-assisted literature search and synthesis, using EPA-AI GPT5, was used to identify additional literature, and draft Uncertainties and Inconsistencies content of this KER page. Additionally, EPA-AI GPT5 was also used to check for additional text improvement in other sections. All content generated through this process were reviewed and verified by the KER author against literature sources, prior to inclusion.

Biological plausibility:
Increased activation of estrogen receptor alpha by estrogen compounds and endocrine disrupting compounds has been widely studied in vitro by estrogen receptor competitive binding assays (Fang et al., 2000). Key is linking in vitro to in vivo studies by in vivo observation of increased estrogen receptor alpha mRNA expression (Lange et al., 2009) or expression of downstream products (e.g. vitellogenin; Holbech et al., 2006). Estrogen is fundamental in development of ovaries (Ditewig and Yao, 2005; Nichol et al., 2022; Xu et al., 2022) with excess estrogen compounds leading to increased estrogen receptor alpha activation and increased differentiation to ovaries in species with environmental sex determination from hormone levels (Piferrer, 2001; Holbech et al., 2006; Lange et al., 2009; Mehinto et al., 2018; Dang and Kienzler, 2019; Nagahama et al., 2021).
Gene knockout studies suggest that the relationship between activation of estrogen receptor alpha and development of ovaries is best characterized as non-adjacent, with Estrogen receptor alpha having a key signalling role. Fish with knockout of estrogen receptor genes produced ovaries with reduced function and fertility (Chen et al. 2018; Yan et al. 2019). Fish with knockout of aromatase gene cyp19a1a resulted in all male fish, with treatment of cyp19a1a mutants with estradiol restoring ovary development (Lau et al, 2016; Zhang et al., 2017). Sexual differentiation in fish is reflective of the relative levels of estrogens and androgens, with aromatase an enzyme helping to catalyze the reaction converting testosterone to 17β-estradiol. Aromatase inhibition is a well-known driver leading to a male-biased sex ratio (see AOP 346 for additional content http://aopwiki.org/aops/346). The relative levels of sex steroid hormones (estrogens and androgens) are important in determining whether an individual in a species with environmental sex determination becomes male or female (Nagahama et al., 2021; Yang et al., 2024).

Empirical evidence:
In fish husbandry, hormonal feminization has demonstrated that adding estrogens during development can increase the number of individuals that develop ovaries, of interest when females achieve greater growth than males (in many fish species per review by Piferrer, 2001). Similarly exposure to endocrine disrupting compounds during development can result in an increased number of fish that develop ovaries as seen in sex ratios (in many fish species per review by Dang and Kienzler, 2019).
Species | Duration | Dose | Increased ERα activation? | Increased ovaries? | Summary | Citation
Fish (Danio rerio) | 60 days post hatch | 10-100 ng/L Estrone (E1), 5-250 ng/L 17β-estradiol (E2). | yes | yes | Statistically significant increased ERα activation at 50-100 ng/L Estrone and 50-250 ng/L 17β-estradiol, as indicated by in vivo vitellogenin induction, associated with statistically significant increase in fish with ovaries at 50-100 ng/L Esterone and 50-250 ng/L 17β-estradiol. | Holbech et al. (2006)
Fish (Rutilus rutilus) | 720 days | 0.1-10 ng/L 17 β-ethinylestradiol (EE2). | yes | yes | Statistically significant increased ERα activation at 10 ng/L, as evidenced by significant increases in esr1 mRNA and plasma vitellogenin expression, leading to statistically significant increase in fish with ovaries at 10 ng/L with all fish having ovaries. | Lange et al. (2009)
Fish (Menidia beryllina) | 28 days | 2-500 ng/L 17β-estradiol (E2), 10-300 ng/L estrone (E1). | yes | yes | In vitro cell assay demonstrated dose response curve of 17β-estradiol and estrone activating ERα leading to in vivo statistically significant increase in fish with ovaries at 200-500 ng/L 17β-estradiol and 300 ng/L estrone. | Mehinto et al. (2018)
Fish (Danio rerio) | 60 days | 5-100 ug/L Hexafluoropropylene oxide trimer acid (HFPO-TA) | yes | yes | Increased activation of ERα by statistically significant increased ESR1 mRNA at 50, 100 ug/L HFPO-TA leading to increase in fish with ovaries by statistically significant increase in female sex ratio at 50, 100 ug/L HFPO-TA. | Yang et al. (2024)

Uncertainties and inconsistencies:
- Differences in susceptibility among vertebrates.
- A wide variety of sex determination systems exist in vertebrates. Vertebrate classes where sex is determined at least partly by environmental conditions such as quantity of steroid hormones (e.g. fish, amphibians, reptiles) are expected to be more susceptible to increased differentiation to ovaries than vertebrate classes where sex is largely determined by genetics (e.g. mammals, birds) as a general rule (Nagahama et al. 2021).
- Multiple hormones have a role in organisms with environmental sex determination.
- In organisms with environmental sex determination the relative levels of estrogens and androgens, and a consistency in which type of hormones are dominant, are key to determining whether an individual develops into a male or female (Guiguen et al. 2010; Nagahama et al. 2021).
- Role of other factors in organisms with environmental sex determination.
- In organisms with environmental sex determination, other factors other than steroid hormones play a role in determining whether an individual develops into a male or female. Notably, temperature can be an important determining factor in whether an individual develops into a male or female (Guiguen et al. 2010; Nagahama et al. 2021).

Taxonomic applicability:
Life Stage: Development.
Sex: Applies to females, with some mixed genders observed.
Taxonomic: Largely studied in vertebrates, with some research in sexually reproducing invertebrate. Vertebrates differ in prevalence of environmental sex determination (Nagahama et al., 2021), with amphibians, reptiles and fish most likely to have increased differentiation to ovaries from increased activation of Estrogen receptor alpha from environmental factors such as increased estrogen compound exposure.

References:
Chen Y, Tang H, Wang L, He J, Guo Y, Liu Y, Liu X, Lin H. 2018. Fertility Enhancement but Premature Ovarian Failure in esr1-Deficient Female Zebrafish. Frontiers in Endocrinolology 9: 567.
Dang Z, Kienzler A. 2019. Changes in fish sex ratio as a basis for regulating endocrine disruptors. Environment International 130: 104928.
Ditewig AC, Yao HH. 2005. Organogenesis of the ovary: a comparative review on vertebrate ovary formation. Organogenesis 2(2): 36-41.
Fang H, Tong W, Perkins R, Soto AM, Prechtl NV, Sheehan DM. 2000. Quantitative comparisons of in vitro assays for estrogenic activities. Environmental Health Perspectives 108(8): 723-729.
Guiguen Y, Fostier A, Piferrer F, Chang CF. 2010. Ovarian aromatase and estrogens: a pivotal role for gonadal sex differentiation and sex change in fish. General and Comparative Endocrinology 165(3): 352-366.
Holbech H, Kinnberg K, Petersen GI, Jackson P, Hylland K, Norrgren L, Bjerregaard P. 2006. Detection of endocrine disrupters: evaluation of a Fish Sexual Development Test (FSDT). Comparative Biochemistry and Physiology, Part C: Toxicology and Pharmacology 144(1): 57-66.
Lange A, Paull GC, Coe TS, Katsu Y, Urushitani H, Iguchi T, Tyler CR. 2009. Sexual reprogramming and estrogenic sensitization in wild fish exposed to ethinylestradiol. Environmental Science and Technology 43(4): 1219-1225.
Lau ES, Zhang Z, Qin M, Ge W. Knockout of Zebrafish Ovarian Aromatase Gene (cyp19a1a) by TALEN and CRISPR/Cas9 Leads to All-male Offspring Due to Failed Ovarian Differentiation. 2016. Scientific Reports 6:37357.
Li M, Sun L, Wang D. 2019. Roles of estrogens in fish sexual plasticity and sex differentiation. General and Comparative Endocrinology 277: 9-16.
Mehinto AC, Kroll KJ, Jayasinghe BS, Lavelle CM, VanDervort D, Adeyemo OK, Bay SM, Maruya KA, Denslow ND. 2018. Linking in vitro estrogenicity to adverse effects in the inland silverside (Menidia beryllina). Environmental Toxicology and Chemistry 37(3): 884-892.
Nagahama Y, Chakraborty T, Paul-Prasanth B, Ohta K, Nakamura M. 2021. Sex determination, gonadal sex differentiation, and plasticity in vertebrate species. Physiological Reviews 101(3): 1237-1308.
Nicol B, Estermann MA, Yao HH, Mellouk N. 2022. Becoming female: Ovarian differentiation from an evolutionary perspective. Frontiers in Cell and Development Biology 10: 944776.
Picard MAL, Vicoso B, Bertrand S, Escriva H. 2021. Diversity of Modes of Reproduction and Sex Determination Systems in Invertebrates, and the Putative Contribution of Genetic Conflict. Genes 12(8): 1136.
Piferrer F. 2001. Endocrine sex control strategies for the feminization of teleost fish. Aquaculture 197: 229–281.
U.S. Environmental Protection Agency. 2025. EDSP Test Guidelines and Guidance Document. https://www.epa.gov/test-guidelines-pesticides-and-toxic-substances/edsp-test-guidelines-and-guidance-document (retrieved 25 July 2025).
Xu XL, Huang ZY, Yu K, Li J, Fu XW, Deng SL. 2022. Estrogen Biosynthesis and Signal Transduction in Ovarian Disease. Frontiers in Endocrinology 13: 827032.
Yan L, Feng H, Wang F, Lu B, Liu X, Sun L, Wang D. 2019. Establishment of three estrogen receptors (esr1, esr2a, esr2b) knockout lines for functional study in Nile tilapia. The Journal of Steroid Biochemistry and Molecular Biology 191:105379.
Yang D, Li F, Zhao X, Dong S, Song G, Wang H, Li X, Ding G. 2024. Hexafluoropropylene oxide trimer acid (HFPO-TA) disrupts sex differentiation of zebrafish (Danio rerio) via an epigenetic mechanism of DNA methylation. Aquatic Toxicology 275: 107077.
Zhang X, Li M, Ma H, Liu X, Shi H, Li M, Wang D. 2017. Mutation of foxl2 or cyp19a1a Results in Female to Male Sex Reversal in XX Nile Tilapia. Endocrinology. 158(8): 2634-2647.
Italics indicate edits from John Frisch April 2026. A full list of updates can be found in the Change Log on the View History page.